# [2-(trimethylamino)ethyl]phosphonate dioxygenase
EC 1.14.11.72
Class: Oxidoreductases > Acting on paired donors, with incorporation or reduction of molecular oxygen > With 2-oxoglutarate as one donor, and incorporation of one atom of oxygen into each donor
Systematic name: [2-(trimethylamino)ethyl]phosphonate,2-oxoglutarate:oxygen oxidoreductase (1R-hydroxylating)
Also called: tmpA (gene name)

[Reaction]
[2-(trimethylamino)ethyl]phosphonate + 2-oxoglutarate + O2 = [(1R)-1-hydroxy-2-(trimethylamino)ethyl]phosphonate + succinate + CO2

[Reactions in KEGG]
[2-(Trimethylamino)ethyl]phosphonate + 2-Oxoglutarate + Oxygen <=> [(1R)-1-Hydroxy-2-(trimethylamino)ethyl]phosphonate + Succinate + CO2 (R12615)

[Substrates]
[2-(trimethylamino)ethyl]phosphonate; 2-oxoglutarate; O2

[Products]
[(1R)-1-hydroxy-2-(trimethylamino)ethyl]phosphonate; succinate; CO2

[Comment]
Requires Fe2+ and ascorbate. The enzyme, found in bacteria, participates in a degradation pathway for [2-(trimethylamino)ethyl]phosphonate.

[Orthologs]
[2-(trimethylamino)ethyl]phosphonate dioxygenase (tmpA, K24291)

[History]
EC 1.14.11.72 created 2020

[References]
Rajakovich LJ et al. A New Microbial Pathway for Organophosphonate Degradation Catalyzed by Two Previously Misannotated Non-Heme-Iron Oxygenases. Biochemistry 58:1627-1647 (2019) PMID:30789718
